Type: protein
Organism: Homo sapiens

Curated causal relations that act on it:
MAP2K1 (Dual specificity mitogen-activated protein kinase kinase 1) down-regulates the activity of [this protein] by phosphorylation.
  Evidence (PMID 23241949; Homo sapiens): Altogether our findings reveal that [this protein] is inactivated by MEK1 mediated phosphorylation to fragment the Golgi complex in G2 and for the entry of cells into mitosis. MEK1 inactivates [this protein] to regulate Golgi membrane fragmentation and mitotic entry in mammalian cells.

Regulated entity: MYT1
Identifier: Q01538
Protein name: Myelin transcription factor 1